Organism: Cryptosporidium muris RN66
Source: Library of Apicomplexan Metabolic Pathways (LAMP)

Enzymes:
- IMP dehydrogenase; EC Number: 1.1.1.205; Gene id: Missing in annotation
- Ribonucleotide di-P reductase; EC Number: 1.17.4.1; Gene id: CMU_007940
- Ribonucleotide di-P reductase; EC Number: 1.17.4.1; Gene id: CMU_027540
- TRX reductase; EC Number: 1.8.1.9; Gene id: CMU_002600
- Adenosine kinase; EC Number: 2.7.1.20; Gene id: CMU_026370
- Adenylate kinase; EC Number: 2.7.4.3; Gene id: CMU_000150
- Adenylate kinase; EC Number: 2.7.4.3; Gene id: CMU_015790
- Nucleoside-diphosphate kinase; EC Number: 2.7.4.6; Gene id: CMU_016590
- Nucleoside-diphosphate kinase; EC Number: 2.7.4.6; Gene id: CMU_040410
- Guanylate kinase; EC Number: 2.7.4.8; Gene id: CMU_034250
- 5'-nucleotidase; EC Number: 3.1.3.5; Gene id: CMU_015700
- 3',5'-cyclic-nucleotide phosphodiesterase; EC Number: 3.1.4.17; Gene id: CMU_001190
- 3',5'-cyclic-nucleotide phosphodiesterase; EC Number: 3.1.4.17; Gene id: CMU_020730
- 3',5'-cyclic-nucleotide phosphodiesterase; EC Number: 3.1.4.17; Gene id: CMU_027730
- AMP deaminase; EC Number: 3.5.4.6; Gene id: CMU_031490
- Inorganic diphosphatase; EC Number: 3.6.1.1; Gene id: CMU_028510
- Ecto-nucleoside triphosphate diphosphohydrolase; EC Number: 3.6.1.15; Gene id: CMU_018330
- Nucleoside-triphosphate pyrophosphatase; EC Number: 3.6.1.19; Gene id: CMU_001950
- Apyrase; EC Number: 3.6.1.5; Gene id: CMU_008360
- Adenylate cyclase; EC Number: 4.6.1.1; Gene id: CMU_009060
- Adenylate cyclase; EC Number: 4.6.1.1; Gene id: CMU_018220
- Guanylate cyclase; EC Number: 4.6.1.2; Gene id: CMU_042790
- GMP synthase; EC Number: 6.3.5.2; Gene id: Missing in annotation
- Equilibrative nucleoside (adenosine) transporter; EC Number: none; Gene id: CMU_010240

Pathway name: Purine metabolism (salvage)

The purine nucleotides are not only required as components of nucleic acids, but also as cofactors of metabolic processes and as a source of energy (ATP). Apicomplexa cannot synthesise purine rings de novo and salvage them from host. The putative transporters involved in the uptake of purine bases and nucleosides from parasitophorous vacuole are present in all apicomplexans including Toxoplasma gondii, Plasmodium falciparum and Cryptosporidium parvum. There were four transporters identified in T. gondii of which three are present in the genome of ME49 strain, whereas all four are present in VEG and GT1 strain genomes. In contrast, a single purine nucleotide transporter is present in Cryptosporidium species. It was identified as an ortholog of the adenosine transporter in C. parvum [1]. Cryptosporidium species possess limited set of enzymes involved in the salvage and inter-conversion of purines. Although an early study suggested the expression of hypoxanthine-xanthine-guanine phosphoribosyltransferase (HXGPRT) and adenine phosphoribosyltransferase (APRT) [2], both these enzymes are absent in all Cryptosporidium genomes sequenced. In addition, the treatment of C. parvum with 6-thioxanthine had no effect strongly suggesting the absence of HXGPRT [3]. All these suggest that adenosine is the only source of purine in Cryptosporidia. Adenosine kinase (AK) is present in the genomes of Cryptosporidia species. The transgenic expression of putative C. parvum adenosine kinase gene complements the enzymatic activity in the T. gondii AK null mutant [3]. Although the downstream enzymes involved in the inter-conversion of AMP to GMP (IMP dehydrogenase and GMP synthase) are missing in present gene models of Cryptosporidium muris, they are present in both C. parvum and Cryptosporidium hominis. The sensitivity and inhibition of development of C. parvum to IMP dehydrogenase inhibitors such as mycophenolic acid and ribavrin confirms the presence of this enzymatic activity. Unlike mammalian cells and T. gondii, IMP dehydrogenase is a potential drug target in C. parvum as this is the only route of guanine nucleotide synthesis [3].
Nucleoside catabolism

Sources and fates of metabolites:
- substrate Adenosine, from Host
- product dATP/dGTP, used in DNA replication
- substrate ATP/GTP, from Transcription, Many metabolic pathways
- substrate Glutamine, from Glutamate metabolism
- product Glutamate, used in Glutamate metabolism
